Ehhadh (MGI:MGI:1277964)
Organism: Mus musculus
Type: Gene Ontology causal activity model

Annotated activities:
- Ehhadh has (3S)-3-hydroxyacyl-CoA dehydrogenase (NAD+) activity [PMID 10336479]
- Ehhadh acts causally upstream of or within fatty acid beta-oxidation [PMID 10336479]
- Ehhadh acts causally upstream of or within acyl-CoA metabolic process [PMID 10336479]
- Ehhadh acts causally upstream of or within fatty acid beta-oxidation (occurs in hepatocyte) [PMID 17442273]
Other statements:
- Ehhadh (located in mitochondrion (part of brain)) [PMID 14651853]
- Ehhadh (located in mitochondrion (part of heart)) [PMID 14651853]
- Ehhadh (located in mitochondrion (part of liver)) [PMID 14651853]
- Ehhadh (located in mitochondrion (part of metanephros)) [PMID 14651853]
- Ehhadh (located in mitochondrion) [PMID 18614015]
- Ehhadh (located in peroxisome) [PMID 10336479]